MNXR95533: Alkyl acyl glycerophosphoethanolamine desaturase

Reaction: NADP(+) + O-1-Alk-1-enyl-2-acyl-sn-glycero-3-phosphoethanolamine + 2 H2O = O2 + NADPH + 1-alkyl 2-acylglycerol 3-phosphoethanolamine
Not balanced or not checked.
Compounds:
- NADP(+) (MNXM5; chebi:58349), C21H25N7O17P3, charge -3, SMILES NC(=O)C1=CC=C[N+]([C@@H]2O[C@H](COP(=O)([O-])OP(=O)([O-])OC[C@H]3O[C@@H](N4C=NC5=C4N=CN=C5N)[C@H](OP(=O)([O-])[O-])[C@@H]3O)[C@@H](O)[C@H]2O)=C1
- O-1-Alk-1-enyl-2-acyl-sn-glycero-3-phosphoethanolamine (MNXM728258; keggC:C04756), C8H14NO7P*2, charge 0, SMILES [*]/C=C\OCC(COP(=O)(O)OCCN)OC([*])=O
- H2O (WATER; mnx:WATER), H2O, charge 0, SMILES [H]O[H]
- O2 (MNXM735438; chebi:15379), O2, charge 0, SMILES O=O
- NADPH (MNXM738702; chebi:57783), C21H26N7O17P3, charge -4, SMILES NC(=O)C1=CN([C@@H]2O[C@H](COP(=O)([O-])OP(=O)([O-])OC[C@H]3O[C@@H](N4C=NC5=C4N=CN=C5N)[C@H](OP(=O)([O-])[O-])[C@@H]3O)[C@@H](O)[C@H]2O)C=CC1
- 1-alkyl 2-acylglycerol 3-phosphoethanolamine (MNXM9591; biggM:ak2gpe_hs), C6H12NO7P*2, charge 0, SMILES [*]OC[C@H](COP(=O)([O-])OCC[NH3+])OC([*])=O

The same reaction in each source database:
- BiGG AGLPED (Alkyl acyl glycerophosphoethanolamine desaturase): 2 H2O H2O + Nicotinamide adenine dinucleotide phosphate + 1-alkenyl 2-acylglycerol 3-phosphoethanolamine plasmalogen (homo sapiens) = H+ + Nicotinamide adenine dinucleotide phosphate - reduced + O2 O2 + 1-alkyl 2-acylglycerol 3-phosphoethanolamine
